Relations of Homo sapiens NKD2 in PhosphoSitePlus, through Pathway Commons

NKD2 has its phosphorylation controlled by PRKACA [PMID 23312004, 30941853]; PRKCQ [PMID 23749302, 34433025].